iCstr1116FB23 (BioModels MODEL2304270004): Benzoate degradation
Organism: Corynebacterium striatum
4 reactions and 5 genes.

reaction | equation | compartment | EC | gene rule | PMID
3-oxoadipyl-CoA thiolase | CoA + 3-Oxoadipyl-CoA → Acetyl-CoA + Succinyl-CoA | default | 2.3.1.16, 2.3.1.174 | I6I73_08325 | -
Acetyl-CoA C-acetyltransferase | 2 Acetyl-CoA ⇌ Acetoacetyl-CoA + CoA | default | 2.3.1.9 | I6I73_08325 or I6I73_03375 or I6I73_04590 | -
3-hydroxyacyl-CoA dehydratase (3-hydroxybutanoyl-CoA) | (S)-3-Hydroxybutanoyl-CoA ⇌ Crotonoyl-CoA + H2O | default | 4.2.1.150, 4.2.1.17, 4.2.1.55 | I6I73_08330 or I6I73_03365 | -
4-hydroxy-2-oxopentanoate aldolase | 4-Hydroxy-2-oxopentanoate → Acetaldehyde + Pyruvate | default | 4.1.2.n4, 4.1.3.39 | - | -

Genes: I6I73_08325, I6I73_03375, I6I73_04590, I6I73_08330, I6I73_03365